A mathematical model (Mus musculus)

Compartments: BALB/c Mouse (size 1) EFO:0000602

Species
- anti-inflammatory (A): symbol anti_inflammatory__A; initial 3; BTO:0004520
- inflammation (I): symbol inflammation__I; initial 1; NCIT:C3137
- bacterial infection (B): symbol bacterial_infection__B; initial 1; EFO:0005681
- pro-inflammatory (P): symbol pro_inflammatory__P; initial 1; GO:0006954; BTO:0005655; BTO:0001678

Reactions
1. reaction for A: (nothing) => anti-inflammatory (A)
   modifiers: pro-inflammatory (P), inflammation (I), bacterial infection (B)
   rate = BALB_c_Mouse * Rate_Law_for_reaction_for_A(alpha_2, pro_inflammatory__P, beta_2, inflammation__I, mu_2, bacterial_infection__B, anti_inflammatory__A, K_B)
   GO:0006954, GO:0050728
2. reaction For I: (nothing) => inflammation (I)
   modifiers: pro-inflammatory (P), bacterial infection (B), anti-inflammatory (A)
   rate = BALB_c_Mouse * Rate_Law_for_reaction_for_I(alpha_3, pro_inflammatory__P, rho_2, bacterial_infection__B, beta_3, anti_inflammatory__A, mu_3, inflammation__I)
   NCIT:C3137
3. reaction for B: (nothing) => bacterial infection (B)
   modifiers: inflammation (I), pro-inflammatory (P)
   rate = BALB_c_Mouse * Rate_Law_for_reaction_for_B(g, bacterial_infection__B, K_B, alpha_4, inflammation__I, beta_4, pro_inflammatory__P, gamma, time)
   NCIT:C2890
4. reaction For P: (nothing) => pro-inflammatory (P)
   modifiers: inflammation (I), bacterial infection (B), anti-inflammatory (A)
   rate = BALB_c_Mouse * Rate_Law_for_reaction_for_P(alpha_1, inflammation__I, rho_1, bacterial_infection__B, pro_inflammatory__P, beta_1, anti_inflammatory__A, mu_1, K_B)
   GO:0050729

Functions
- Rate_Law_for_reaction_for_A(alpha_2, P, beta_2, I, mu_2, B, A, K_B) = alpha_2 * P - (beta_2 * I + mu_2 * (1 - B / K_B)) * A
- Rate_Law_for_reaction_for_B(g, B, K_B, alpha_4, I, beta_4, P, gamma, time) = (g * (1 - B / K_B) + alpha_4 * I - beta_4 * P) * B + exp((-1) * gamma * time)
- Rate_Law_for_reaction_for_I(alpha_3, P, rho_2, B, beta_3, A, mu_3, I) = alpha_3 * P + rho_2 * B - (beta_3 * A + mu_3) * I
- Rate_Law_for_reaction_for_P(alpha_1, I, rho_1, B, P, beta_1, A, mu_1, K_B) = (alpha_1 * I + rho_1 * B) * (1 - P) - (beta_1 * A + mu_1 * (1 - B / K_B)) * P

Parameters
alpha_1 = 0.27; rho_1 = 0.2; beta_1 = 0.01; mu_1 = 0.12; K_B = 1; alpha_2 = 0.11; beta_2 = 0.135; mu_2 = 0.25; alpha_3 = 1.05; beta_3 = 2; rho_2 = 0.45; mu_3 = 0.0174
g = 0.9; alpha_4 = 1.5; beta_4 = 5; gamma = 0.01

This is Jarrett2015 - Modelling the interaction between immune response, bacterial dynamics and inflammatory damage (BioModels BIOMD0000000920).

Organism: Mus musculus
Publication: PMID 24814512
Annotated as: GO:0050727, EFO:0005681, EFO:0000602

Mathematical model of pro- and anti-inflammatory response, inflammation/damage and infection dynamics in BALB/c mouse with Staphylococcal aureus infection.